MNXR135847: Lysophospholipase L1 (2-acylglycerophosphoethanolamine, n-C12:0) (periplasm)

Reaction: 1-Acyl-sn-glycero-3-phosphoethanolamine dodecanoyl (MNXM147670) + H2O (WATER) = dodecanoate (MNXM402) + sn-glycero-3-phosphoethanolamine (MNXM734941)
Not balanced or not checked.
Compounds:
- 1-Acyl-sn-glycero-3-phosphoethanolamine dodecanoyl (MNXM147670; seedM:cpd15313)
- H2O (WATER; mnx:WATER), H2O, charge 0, SMILES [H]O[H]
- dodecanoate (MNXM402; chebi:18262), C12H23O2, charge -1, SMILES CCCCCCCCCCCC(=O)[O-]
- sn-glycero-3-phosphoethanolamine (MNXM734941; chebi:143890), C5H14NO6P, charge 0, SMILES [NH3+]CCOP(=O)([O-])OC[C@H](O)CO
EC numbers: 3.1.1.5 (lysophospholipase)

The same reaction in each source database:
- ModelSEED rxn08803 (Lysophospholipase L1 (2-acylglycerophosphoethanolamine, n-C12:0) (periplasm); LPLIPAL1E120pp; Lysophospholipase L1 (2-acylglycerophosphoethanolamine, n-C12:0)): H2O + 1-Acyl-sn-glycero-3-phosphoethanolamine dodecanoyl = H+ + Glycerophosphoethanolamine + ddca
